Reaction: TCE epoxide <=> Formate
KEGG reaction R09145

Equation:
TCE epoxide <=> Formate

Compounds:
* Formate (C00058, CH2O2)
* TCE epoxide (C11148, C2HCl3O)

Substrate-product pairs:
* Formate / TCE epoxide (RC03024)

Pathways:
* Chloroalkane and chloroalkene degradation (map00625)
* Microbial metabolism in diverse environments (map01120)

Comment:
* spontaneous
